Organism: Homo sapiens

Ligands in cell-cell communication lists:
1. EPHA1 (Ephrin type-A receptor 1): listed by Baccin 2019 (via LIANA), ConnectomeDB2025, OmniPath ligrecextra; most lists have ligand and receptor the other way round; PMID 22568954
2. EPHA2 (Ephrin type-A receptor 2): listed by Baccin 2019 (via LIANA), ConnectomeDB2025, OmniPath ligrecextra; most lists have ligand and receptor the other way round; PMID 15777695, 22568954, 12907451
3. EPHA4 (Ephrin type-A receptor 4): listed by Baccin 2019 (via LIANA), ConnectomeDB2025, OmniPath ligrecextra; most lists have ligand and receptor the other way round; inferred from the human pair; PMID 22568954, 12496762
4. EPHA7 (Ephrin type-A receptor 7): listed by Baccin 2019 (via LIANA), ConnectomeDB2025, OmniPath ligrecextra; most lists have ligand and receptor the other way round; inferred from the human pair; PMID 22568954, 10366629
5. EPHA8 (Ephrin type-A receptor 8): listed by Baccin 2019 (via LIANA), ConnectomeDB2025, OmniPath ligrecextra; most lists have ligand and receptor the other way round; inferred from the human pair; PMID 22568954
6. ADAM10 (Disintegrin and metalloproteinase domain-containing protein 10): listed by Cellinker (via LIANA), LRdb; PMID 19823572
7. EPHA3 (Ephrin type-A receptor 3): listed by Baccin 2019 (via LIANA), ConnectomeDB2025; most lists have ligand and receptor the other way round; inferred from the human pair; PMID 22568954
8. EPHA5 (Ephrin type-A receptor 5): listed by Baccin 2019 (via LIANA), ConnectomeDB2025; most lists have ligand and receptor the other way round; inferred from the human pair; PMID 22568954
9. EPHA6 (Ephrin type-A receptor 6): listed by Baccin 2019 (via LIANA), ConnectomeDB2025; most lists have ligand and receptor the other way round; inferred from the human pair; PMID 22568954
10. EPHB1 (Ephrin type-B receptor 1): listed by Baccin 2019 (via LIANA), OmniPath ligrecextra; most lists have ligand and receptor the other way round
11. EFNA5 (Ephrin-A5): listed by NicheNet v1; predicted
12. EPHA10 (Ephrin type-A receptor 10): listed by ConnectomeDB2025; most lists have ligand and receptor the other way round; PMID 15777695
13. EPHB2 (Ephrin type-B receptor 2): listed by ConnectomeDB2025; inferred from the human pair; PMID 22568954

Receptor: EFNA3
Protein name: Ephrin-A3